EC 3.4.21.5: thrombin (BRENDA) (part 8 of 14)
Reaction: selective cleavage of Arg-/-Gly bonds in fibrinogen to form fibrin and release fibrinopeptides A and B

Ki (continued):
- 0.00689 mM for (E)-N-(3-[[1-(1H-indol-2-ylmethyl)-1H-1,2,3-triazol-4-yl]methoxy]phenyl)-2-(3-nitrophenyl)ethenesulfonamide (pH and temperature not specified in the publication); Homo sapiens [Siles 2011]
- 0.00808 mM for 2-[(2S)-2-[(3-chlorobenzyl)carbamoyl]pyrrolidin-1-yl]-2-oxoethanaminium chloride (in 50 mM Tris-HCl, pH 7.4, 154 mM NaCl, 5% (v/v) DMSO, 0.1% (w/v) PEG 8000, at 25°C); Homo sapiens [Muley 2010]
- 0.0088 mM for glycoprotein Ibalpha(1-282) peptide (pH 8.0, 25°C); Homo sapiens [De Cristofaro 2003a]
- 0.00891 mM for (E)-N-[3-[(1-benzyl-1H-1,2,3-triazol-4-yl)methoxy]phenyl]-2-(3-chlorophenyl)ethenesulfonamide (pH and temperature not specified in the publication); Homo sapiens [Siles 2011]
- 0.0137 mM for (E)-N-(3-[[1-(3-chlorobenzyl)-1H-1,2,3-triazol-4-yl]methoxy]phenyl)-2-(3-chlorophenyl)ethenesulfonamide (pH and temperature not specified in the publication); Homo sapiens [Siles 2011]
- 0.027 mM for GPRP (pH 7.4, 37°C); Homo sapiens [Zavyalova 2015]
- 0.0297 mM for N-(3-chlorobenzyl)-1-(3-cyclohexylpropanoyl)-L-prolinamide (in 50 mM Tris-HCl, pH 7.4, 154 mM NaCl, 5% (v/v) DMSO, 0.1% (w/v) PEG 8000, at 25°C); Homo sapiens [Muley 2010]
- 0.033 mM for (2R)-1-[(2S)-2-[(3-chlorobenzyl)carbamoyl]pyrrolidin-1-yl]-1-oxopropan-2-aminium chloride (in 50 mM Tris-HCl, pH 7.4, 154 mM NaCl, 5% (v/v) DMSO, 0.1% (w/v) PEG 8000, at 25°C); Homo sapiens [Muley 2010]
- 0.0345 mM for N-(3-chlorobenzyl)-1-(cyclohexylacetyl)-L-prolinamide (in 50 mM Tris-HCl, pH 7.4, 154 mM NaCl, 5% (v/v) DMSO, 0.1% (w/v) PEG 8000, at 25°C); Homo sapiens [Muley 2010]
- 0.039 mM for amino[4-[([[(2S)-1-propanoylpyrrolidin-2-yl]carbonyl]amino)methyl]phenyl]methaniminium chloride (in 50 mM Tris-HCl, pH 7.4, 154 mM NaCl, 5% (v/v) DMSO, 0.1% (w/v) PEG 8000, at 25°C); Homo sapiens [Muley 2010]
- 0.0392 mM for (E)-2-(3-chlorophenyl)-N-(3-[[1-(pyridin-3-ylmethyl)-1H-1,2,3-triazol-4-yl]methoxy]phenyl)ethenesulfonamide (pH and temperature not specified in the publication); Homo sapiens [Siles 2011]
- 0.054 mM for glycoprotein Ibalpha(268-282) peptide (pH 8.0, 25°C); Homo sapiens [De Cristofaro 2003a]
- 0.0561 mM for [4-[([[(2S)-1-acetylpyrrolidin-2-yl]carbonyl]amino)methyl]phenyl](amino)methaniminium chloride (in 50 mM Tris-HCl, pH 7.4, 154 mM NaCl, 5% (v/v) DMSO, 0.1% (w/v) PEG 8000, at 25°C); Homo sapiens [Muley 2010]
- 0.0625 mM for (E)-2-(3-nitrophenyl)-N-(3-[[1-(pyridin-3-ylmethyl)-1H-1,2,3-triazol-4-yl]methoxy]phenyl)ethenesulfonamide (pH and temperature not specified in the publication); Homo sapiens [Siles 2011]
- 0.0724 mM for (2S)-N-(3-chlorobenzyl)-1-(cyclopentylacetyl)pyrrolidine-2-carboxamide (in 50 mM Tris-HCl, pH 7.4, 154 mM NaCl, 5% (v/v) DMSO, 0.1% (w/v) PEG 8000, at 25°C); Homo sapiens [Muley 2010]
- 0.0929 mM for N-(3-chlorobenzyl)-1-(3-cyclopentylpropanoyl)-L-prolinamide (in 50 mM Tris-HCl, pH 7.4, 154 mM NaCl, 5% (v/v) DMSO, 0.1% (w/v) PEG 8000, at 25°C); Homo sapiens [Muley 2010]
- 0.0943 mM for (2S)-N-(3-chlorobenzyl)-1-(3-phenylpropanoyl)pyrrolidine-2-carboxamide (in 50 mM Tris-HCl, pH 7.4, 154 mM NaCl, 5% (v/v) DMSO, 0.1% (w/v) PEG 8000, at 25°C); Homo sapiens [Muley 2010]
- 0.1 mM for 4-nitrophenyl 2-propyl methylphosphonate (IC50 above 0.1 mM, at pH 7.0 in 0.05 M phosphate buffer and 0.15 M NaCl at 25°C); Homo sapiens [Kovach 2009]
- 0.1 mM for paraoxon (IC50 above 0.1 mM, at pH 7.0 in 0.05 M phosphate buffer and 0.15 M NaCl at 25°C); Homo sapiens [Kovach 2009]
- 0.109 mM for (2S)-N-(3-chlorobenzyl)-1-(4-methylpentanoyl)pyrrolidine-2-carboxamide (in 50 mM Tris-HCl, pH 7.4, 154 mM NaCl, 5% (v/v) DMSO, 0.1% (w/v) PEG 8000, at 25°C); Homo sapiens [Muley 2010]
- 0.155 mM for (2S)-N-(3-chlorobenzyl)-1-(3-methylbutanoyl)pyrrolidine-2-carboxamide (in 50 mM Tris-HCl, pH 7.4, 154 mM NaCl, 5% (v/v) DMSO, 0.1% (w/v) PEG 8000, at 25°C); Homo sapiens [Muley 2010]
- 0.322 mM for (2S)-1-butanoyl-N-(3-chlorobenzyl)pyrrolidine-2-carboxamide (in 50 mM Tris-HCl, pH 7.4, 154 mM NaCl, 5% (v/v) DMSO, 0.1% (w/v) PEG 8000, at 25°C); Homo sapiens [Muley 2010]
- 0.444 mM for (2S)-N-(3-chlorobenzyl)-1-propanoylpyrrolidine-2-carboxamide (in 50 mM Tris-HCl, pH 7.4, 154 mM NaCl, 5% (v/v) DMSO, 0.1% (w/v) PEG 8000, at 25°C); Homo sapiens [Muley 2010]
- 0.484 mM for (2S)-N-(3-chlorobenzyl)-1-(3-methylbutanoyl)pyrrolidine-2-carboxamide (in 50 mM Tris-HCl, pH 7.4, 154 mM NaCl, 5% (v/v) DMSO, 0.1% (w/v) PEG 8000, at 25°C); Homo sapiens [Muley 2010]
- 1.46 mM for (2S)-1-acetyl-N-(3-chlorobenzyl)pyrrolidine-2-carboxamide (in 50 mM Tris-HCl, pH 7.4, 154 mM NaCl, 5% (v/v) DMSO, 0.1% (w/v) PEG 8000, at 25°C); Homo sapiens [Muley 2010]
- 98 mM for Aspartame (pH 7.4, 37°C); Homo sapiens [Scheffler 2004]

IC50:
- 0.0000002 mM for thrombin inhibitor from Naja haje (in 10 mM imidazole buffer (pH 7.4), at 37°C); Bos taurus [Osipov 2010]
- 0.0000012 mM for MH18Ysulf (pH and temperature not specified in the publication, after 20 min preincubation); Homo sapiens [Koh 2011]
- 0.0000013 mM for MH18Ysulf (pH and temperature not specified in the publication, after no preincubation time); Homo sapiens [Koh 2011]
- 0.0000014 mM for DV24K10RY (pH and temperature not specified in the publication, after no preincubation time); Homo sapiens [Koh 2011]
- 0.0000017 mM for DV24K10RY (pH and temperature not specified in the publication, after 20 min preincubation); Homo sapiens [Koh 2011]
- 0.0000017 mM for DV24Ysulf (pH and temperature not specified in the publication, after no preincubation time); Homo sapiens [Koh 2011]
- 0.000002 mM for DV24Ysulf (pH and temperature not specified in the publication, after 20 min preincubation); Homo sapiens [Koh 2011]
- 0.0000046 mM for DV24K10RY (pH and temperature not specified in the publication, after no preincubation time); Homo sapiens [Koh 2011]
- 0.000007 mM for DV24K10RYphos (pH and temperature not specified in the publication, after no preincubation time); Homo sapiens [Koh 2011]
- 0.0000075 mM for DV24 (pH and temperature not specified in the publication, after no preincubation time); Homo sapiens [Koh 2011]
- 0.0000078 mM for DV24K10RY (pH and temperature not specified in the publication, after 20 min preincubation); Homo sapiens [Koh 2011]
- 0.00000825 mM for variegin (synthetic molecule, pH and temperature not specified in the publication, after no preincubation time); Homo sapiens [Koh 2011]
- 0.0000087 mM for DV24Yphos (pH and temperature not specified in the publication, after no preincubation time); Homo sapiens [Koh 2011]
- 0.0000101 mM for DV24 (pH and temperature not specified in the publication, after 20 min preincubation); Homo sapiens [Koh 2011]
- 0.0000104 mM for variegin (synthetic molecule, pH and temperature not specified in the publication, after 20 min preincubation); Homo sapiens [Koh 2011]
- 0.0000109 mM for MH18 (pH and temperature not specified in the publication, after no preincubation time); Homo sapiens [Koh 2011]
- 0.0000115 mM for MH22 (pH and temperature not specified in the publication, after no preincubation time); Homo sapiens [Koh 2011]
- 0.0000117 mM for MH18 (pH and temperature not specified in the publication, after 20 min preincubation); Homo sapiens [Koh 2011]
- 0.000012 mM for DV24K10RYphos (pH and temperature not specified in the publication, after 20 min preincubation); Homo sapiens [Koh 2011]
- 0.0000123 mM for MH22 (pH and temperature not specified in the publication, after 20 min preincubation); Homo sapiens [Koh 2011]
- 0.0000124 mM for DV24Yphos (pH and temperature not specified in the publication, after 20 min preincubation); Homo sapiens [Koh 2011]
- 0.0000129 mM for DV23K10R (pH and temperature not specified in the publication, after no preincubation time); Homo sapiens [Koh 2011]
- 0.0000131 mM for EP25 (pH and temperature not specified in the publication, after 20 min preincubation); Homo sapiens [Koh 2011]
- 0.0000135 mM for EP25A22E (pH and temperature not specified in the publication, after 20 min preincubation); Homo sapiens [Koh 2011]
- 0.0000136 mM for MH22A22E (pH and temperature not specified in the publication, after no preincubation time); Homo sapiens [Koh 2011]
- 0.0000156 mM for MH22A22E (pH and temperature not specified in the publication, after 20 min preincubation); Homo sapiens [Koh 2011]
- 0.0000162 mM for EP21 (pH and temperature not specified in the publication, after 20 min preincubation); Homo sapiens [Koh 2011]
- 0.0000454 mM for DV23 (pH and temperature not specified in the publication, after no preincubation time); Homo sapiens [Koh 2011]
- 0.0000482 mM for DV24H12A (pH and temperature not specified in the publication, after no preincubation time); Homo sapiens [Koh 2011]
- 0.0000726 mM for hirulog-1 (pH and temperature not specified in the publication, after no preincubation time); Homo sapiens [Koh 2011]
- 0.0000778 mM for DV23 (pH and temperature not specified in the publication, after 20 min preincubation); Homo sapiens [Koh 2011]
- 0.0001 mM for glycosaminoglycan CS-E; Bos taurus [Numakura 2010]
- 0.000102 mM for DV23K10R (pH and temperature not specified in the publication, after 20 min preincubation); Homo sapiens [Koh 2011]
- 0.000102 mM for hirulog-1 (pH and temperature not specified in the publication, after 20 min preincubation); Homo sapiens [Koh 2011]
- 0.000124 mM for EP25A22E (pH and temperature not specified in the publication, after no preincubation time); Homo sapiens [Koh 2011]
- 0.000141 mM for DV24H12A (pH and temperature not specified in the publication, after 20 min preincubation); Homo sapiens [Koh 2011]
- 0.00015 mM for glycosaminoglycan DE17; Bos taurus [Numakura 2010]
- 0.000173 mM for EP25 (pH and temperature not specified in the publication, after no preincubation time); Homo sapiens [Koh 2011]
- 0.000177 mM for EP21 (pH and temperature not specified in the publication, after no preincubation time); Homo sapiens [Koh 2011]
- 0.00025 mM for glycosaminoglycan DE9; Bos taurus [Numakura 2010]
- 0.000328 mM for MH18H12A (pH and temperature not specified in the publication, after no preincubation time); Homo sapiens [Koh 2011]
- 0.000343 mM for MH18H12A (pH and temperature not specified in the publication, after 20 min preincubation); Homo sapiens [Koh 2011]
- 0.00055 mM for glycosaminoglycan DE2; Bos taurus [Numakura 2010]
- 0.0007 mM for glycosaminoglycan AD17; Bos taurus [Numakura 2010]
- 0.00092 mM for glycosaminoglycan AE29; Bos taurus [Numakura 2010]
- 0.00095 mM for glycosaminoglycan CS-D; Bos taurus [Numakura 2010]
- 0.0016 mM for beta-phenyl-D-phenylalanyl-N-(thiophen-2-ylmethyl)-L-prolinamide (at 37°C); Homo sapiens [Nilsson 2009]
- 0.0025 mM for glycosaminoglycan AE15; Bos taurus [Numakura 2010]
- 0.0042 mM for 1-[(2R)-2-amino-2-cyclohexylacetyl]-N-(thiophen-2-ylmethyl)-L-prolinamide (at 37°C); Homo sapiens [Nilsson 2009]
- 0.00429 mM for glycosaminoglycan AD4 (IC50 above 0.00429 mM); Bos taurus [Numakura 2010]
- 0.00429 mM for glycosaminoglycan AD9 (IC50 above 0.00429 mM); Bos taurus [Numakura 2010]
- 0.00429 mM for glycosaminoglycan AE11 (IC50 above 0.00429 mM); Bos taurus [Numakura 2010]
- 0.00429 mM for glycosaminoglycan AE6 (IC50 above 0.00429 mM); Bos taurus [Numakura 2010]
- 0.006 mM for myricetin (pH and temperature not specified in the publication); Bos taurus [Liu 2010]
- 0.013 mM for (2S)-1-[(2R)-2-amino-3-(4-chlorophenyl)propanoyl]-N-(thiophen-2-ylmethyl)pyrrolidine-2-carboxamide (at 37°C); Homo sapiens [Nilsson 2009]
- 0.018 mM for beta-phenyl-D-phenylalanyl-N-propyl-L-prolinamide (at 37°C); Homo sapiens [Nilsson 2009]
- 0.02 mM for 1-[(2R)-2-amino-2-cyclohexylacetyl]-N-(cyclohexylmethyl)-L-prolinamide (at 37°C); Homo sapiens [Nilsson 2009]
- 0.023 mM for N-(4-carbamimidoylbenzyl)-2-(4-methyl-1-[[2-(2-methylphenyl)ethyl]amino]-2-oxo-1,2-dihydropyridin-3-yl)acetamide; Homo sapiens [Hanessian 2008]
- 0.035 mM for quercetin (pH and temperature not specified in the publication); Bos taurus [Liu 2010]
- 0.049 mM for 1-[(9-hydroxy-9H-fluoren-9-yl)acetyl]-N-(thiophen-2-ylmethyl)-L-prolinamide (at 37°C); Homo sapiens [Nilsson 2009]
- 0.052 mM for kaempferol 3-O-(2'',4''-di-(E)-p-coumaroyl)-rhamnoside (pH and temperature not specified in the publication); Bos taurus [Liu 2010]
- 0.052 mM for luteolin (pH and temperature not specified in the publication); Bos taurus [Liu 2010]
- 0.06 mM for baicalein (pH and temperature not specified in the publication); Bos taurus [Liu 2010]
- 0.071 mM for hinokiflavone (pH and temperature not specified in the publication); Bos taurus [Liu 2010]
- 0.083 mM for kaempferol 3-O-(2''-p-coumaroyl)-rhamnoside (pH and temperature not specified in the publication); Bos taurus [Liu 2010]
- 0.089 mM for beta-phenyl-D-phenylalanyl-N-(2-methoxyethyl)-L-prolinamide (at 37°C); Homo sapiens [Nilsson 2009]
- 0.091 mM for N-(4-carbamimidoylbenzyl)-2-[4-methyl-2-oxo-1-[(2-phenylethyl)amino]-1,2-dihydropyridin-3-yl]acetamide; Homo sapiens [Hanessian 2008]
- 0.092 mM for N-(4-carbamimidoylbenzyl)-2-(1-[[2-(2,5-dimethylphenyl)ethyl]amino]-4-methyl-2-oxo-1,2-dihydropyridin-3-yl)acetamide; Homo sapiens [Hanessian 2008]
- 0.109 mM for kaempferol (pH and temperature not specified in the publication); Bos taurus [Liu 2010]
- 0.12 mM for (2S)-1-[(2R)-2-amino-2-cyclohexylacetyl]-N-propylpyrrolidine-2-carboxamide (at 37°C); Homo sapiens [Nilsson 2009]
- 0.12 mM for 1-(3,3-diphenylpropanoyl)-N-(thiophen-2-ylmethyl)-L-prolinamide (at 37°C); Homo sapiens [Nilsson 2009]
- 0.14 mM for acacetin (pH and temperature not specified in the publication); Bos taurus [Liu 2010]
- 0.17 mM for 1-(2-cyclohexyl-2-phenylmethanesulfonylamino-acetyl)-pyrrolidine-2-carboxylic acid methylamide (at 37°C); Homo sapiens [Nilsson 2009]
- 0.18 mM for apigenin (pH and temperature not specified in the publication); Bos taurus [Liu 2010]
- 0.21 mM for (2S)-1-[(2R)-2-amino-3-(4-chlorophenyl)propanoyl]-N-propylpyrrolidine-2-carboxamide (at 37°C); Homo sapiens [Nilsson 2009]
- 0.23 mM for 1-(2-amino-2-cyclohexyl-acetyl)-pyrrolidine-2-carboxylic acid isobutyl-amide (at 37°C); Homo sapiens [Nilsson 2009]
- 0.23 mM for beta-phenyl-D-phenylalanyl-N-methyl-L-prolinamide (at 37°C); Homo sapiens [Nilsson 2009]
- 0.246 mM for isorhamnetin (pH and temperature not specified in the publication); Bos taurus [Liu 2010]
- 0.307 mM for N-(4-carbamimidoylbenzyl)-2-(1-[[(4-chloro-2-methoxyphenyl)sulfonyl]amino]-4-methyl-2-oxo-1,2-dihydropyridin-3-yl)acetamide; Homo sapiens [Hanessian 2008]
- 0.38 mM for 3-(9-hydroxy-9H-fluoren-9-yl)-D-alanyl-N-propyl-L-prolinamide (at 37°C); Homo sapiens [Nilsson 2009]
- 0.4 mM for (2S)-1-(1,3-benzodioxol-5-ylacetyl)-N-(thiophen-2-ylmethyl)pyrrolidine-2-carboxamide (IC50 above 0.4 mM, at 37°C); Homo sapiens [Nilsson 2009]
- 0.4 mM for (2S)-1-(cyclohexylacetyl)-N-(thiophen-2-ylmethyl)pyrrolidine-2-carboxamide (IC50 above 0.4 mM, at 37°C); Homo sapiens [Nilsson 2009]
- 0.4 mM for (2S)-1-[(2R)-2-amino-2-cyclohexylacetyl]-N-methylpyrrolidine-2-carboxamide (IC50 above 0.4 mM, at 37°C); Homo sapiens [Nilsson 2009]
- 0.4 mM for (2S)-1-[(2R)-2-amino-3-(1,3-benzodioxol-5-yl)propanoyl]-N-methylpyrrolidine-2-carboxamide (IC50 above 0.4 mM, at 37°C); Homo sapiens [Nilsson 2009]
- 0.4 mM for (2S)-1-[(2R)-2-amino-3-(1,3-benzodioxol-5-yl)propanoyl]-N-propylpyrrolidine-2-carboxamide (IC50 above 0.4 mM, at 37°C); Homo sapiens [Nilsson 2009]
- 0.4 mM for (2S)-1-[(2R)-2-amino-3-cyclohexylpropanoyl]-N-methylpyrrolidine-2-carboxamide (IC50 above 0.4 mM, at 37°C); Homo sapiens [Nilsson 2009]
- 0.4 mM for (2S)-1-[(2R)-2-cyclohexyl-2-hydroxyacetyl]-N-(2-methoxyethyl)pyrrolidine-2-carboxamide (IC50 above 0.4 mM, at 37°C); Homo sapiens [Nilsson 2009]
- 0.4 mM for (2S)-1-[3-(4-chlorophenyl)propanoyl]-N-(2-methoxyethyl)pyrrolidine-2-carboxamide (IC50 above 0.4 mM, at 37°C); Homo sapiens [Nilsson 2009]
- 0.4 mM for (2S)-1-[3-(4-chlorophenyl)propanoyl]-N-(thiophen-2-ylmethyl)pyrrolidine-2-carboxamide (IC50 above 0.4 mM, at 37°C); Homo sapiens [Nilsson 2009]
- 0.4 mM for (2S)-1-[3-(4-chlorophenyl)propanoyl]-N-propylpyrrolidine-2-carboxamide (IC50 above 0.4 mM, at 37°C); Homo sapiens [Nilsson 2009]
- 0.4 mM for 1-[(2R)-2-amino-2-cyclohexylacetyl]-N-(2-methoxyethyl)-L-prolinamide (IC50 above 0.4 mM, at 37°C); Homo sapiens [Nilsson 2009]
- 0.4 mM for 1-[(2R)-2-amino-4,4-diphenylbutanoyl]-N-(2-methoxyethyl)-L-prolinamide (IC50 above 0.4 mM, at 37°C); Homo sapiens [Nilsson 2009]
- 0.4 mM for 1-[(2R)-2-amino-4,4-diphenylbutanoyl]-N-propyl-L-prolinamide (IC50 above 0.4 mM, at 37°C); Homo sapiens [Nilsson 2009]
- 0.4 mM for 3-(1,3-benzodioxol-5-yl)-D-alanyl-N-(2-methoxyethyl)-L-prolinamide (IC50 above 0.4 mM, at 37°C); Homo sapiens [Nilsson 2009]
- 0.4 mM for 3-(9-hydroxy-9H-fluoren-9-yl)-D-alanyl-N-(2-methoxyethyl)-L-prolinamide (IC50 above 0.4 mM, at 37°C); Homo sapiens [Nilsson 2009]
- 0.4 mM for 3-(9-hydroxy-9H-fluoren-9-yl)-D-alanyl-N-methyl-L-prolinamide (IC50 above 0.4 mM, at 37°C); Homo sapiens [Nilsson 2009]
- 0.4 mM for 3-cyclohexyl-D-alanyl-N-(2-methoxyethyl)-L-prolinamide (IC50 above 0.4 mM, at 37°C); Homo sapiens [Nilsson 2009]
- 0.4 mM for 3-cyclohexyl-D-alanyl-N-propyl-L-prolinamide (IC50 above 0.4 mM, at 37°C); Homo sapiens [Nilsson 2009]
- 0.4 mM for 4-chloro-D-phenylalanyl-N-(2-methoxyethyl)-L-prolinamide (IC50 above 0.4 mM, at 37°C); Homo sapiens [Nilsson 2009]

KM:
- allosteric model based on the kinetic scheme using free enzyme mutant R77aA and the K+ bound F form of the mutant, Michaelis-Menten kinetics, kinetic modeling, overview; Homo sapiens [Carrell 2006]
- fibrinogen hydrolysis kinetics, kinetic model, overview; Homo sapiens [Zavyalova 2012]
- kinetics; Homo sapiens [Deinum 2002, De Cristofaro 2003a, Prasad 2004, De Cristofaro 2004]
- kinetics of mutant enzymes, overview; Homo sapiens [Isetti 2007]
- ratios of kcat/KM for substrates fibrinogen, PAR1, PAR4, protein C and RAP and comparison with human enzyme; Mus musculus, Homo sapiens [Bush 2006]
- stopped flow kinetics of Na+ binding to thrombin, overview; Homo sapiens [Bah 2006]
- thermodynamic analysis of enzyme structure; Homo sapiens, Bos taurus [Dullweber 2001]
- ultra-rapid kinetics of Na+-binding to wild-type and mutant S195A thrombin; Homo sapiens [Gianni 2007]
- 0.00001 mM for Fc-[RFSRPQL]-PEG; Homo sapiens [Adjemian 2010]
- 0.000178 mM for thrombin-activatable fibrinolysis inhibitor (presence of thrombomodulin, Km(app) value); Homo sapiens [Miah 2009]
- 0.00033 mM for D-Phe-Pro-Arg-4-nitroanilide (wild type enzyme, in 5 mM Tris, 0.1% (w/v) PEG 8000, pH 8.0, 25°C, 200 mM NaCl); Homo sapiens [Niu 2009]
- 0.00088 mM for D-Phe-Pro-Arg-4-nitroanilide (wild type enzyme, in 5 mM Tris, 0.1% (w/v) PEG 8000, pH 8.0, 25°C, 200 mM choline chloride); Homo sapiens [Niu 2009]
- 0.0015 mM for D-Phe-L-pipecolyl-L-Arg-4-nitroanilide (recombinant thrombin); Homo sapiens [Russo 1997]
- 0.0016 mM for D-Phe-L-pipecolyl-L-Arg-4-nitroanilide (alpha thrombin); Homo sapiens [Russo 1997]
- 0.002 mM for protein C (mutant enzyme E229A); Homo sapiens [Gibbs 1995, Tsiang 1996]
- 0.0021 mM for D-Phe-L-pipecolyl-L-Arg-4-nitroanilide (alpha-thrombin); Homo sapiens [Bezaud 1988]
- 0.00215 mM for protein C (mutant enzyme E229K); Homo sapiens [Tsiang 1996]
- 0.00232 mM for D-Phe-L-pipecolyl-L-Arg-4-nitroanilide (beta-thrombin); Homo sapiens [Bezaud 1988]
- 0.0026 mM for D-phenylalanyl-pipecolyl-L-arginine-4-nitroanilide (no additive); Homo sapiens [Petrera 2009]
- 0.0029 mM for D-Phe-Pro-Arg-4-nitroanilide (mutant enzyme N143P, in 5 mM Tris, 0.1% (w/v) PEG 8000, pH 8.0, 25°C, 200 mM NaCl); Homo sapiens [Niu 2009]
- 0.00295 mM for D-Phe-L-pipecolyl-L-Arg-4-nitroanilide (wild-type enzyme); Homo sapiens [Gibbs 1995, Tsiang 1996]
- 0.0031 mM for D-phenylalanyl-pipecolyl-L-arginine-4-nitroanilide (in the presence of 0.01 mM hirudin-(54-65)); Homo sapiens [Petrera 2009]
- 0.00312 mM for protein C (mutant enzyme E229W); Homo sapiens [Tsiang 1996]
- 0.00316 mM for fibrinogen (wild-type enzyme); Homo sapiens [Tsiang 1996]
- 0.00319 mM for protein C (wild-type enzyme); Homo sapiens [Tsiang 1996]
- 0.0032 mM for protein C (wild-type enzyme); Homo sapiens [Gibbs 1995]
- 0.00355 mM for fibrinogen Aalpha chain (wild-type enzyme); Homo sapiens [Gibbs 1995]
- 0.0039 mM for D-phenylalanyl-pipecolyl-L-arginine-4-nitroanilide (wild type enzyme, in Tris-HCl (pH 7.5) with 1.0 M NaCl and dithiothreitol, at 22°C); Homo sapiens [Qureshi 2009]
- 0.004 mM for D-Phe-Pro-Lys-4-nitroanilide (wild type enzyme, in 5 mM Tris, 0.1% (w/v) PEG 8000, pH 8.0, 25°C, 200 mM NaCl); Homo sapiens [Niu 2009]
- 0.0051 mM for Fibrinopeptide A (pH 8.0, 25°C, wild-type enzyme); Homo sapiens [De Cristofaro 2004]
- 0.0052 mM for benzoyl-Arg ethyl ester (0.15 M KCl); Homo sapiens [Landis 1981]
- 0.0056 mM for benzoyl-Arg ethyl ester (0.15 M NaCl); Homo sapiens [Landis 1981]
- 0.0057 mM for benzoyl-Arg ethyl ester (0.15 M CsCl); Homo sapiens [Landis 1981]
- 0.0059 mM for D-phenylalanyl-pipecolyl-L-arginine-4-nitroanilide (mutant enzyme R67C/I82C, in Tris-HCl (pH 7.5) with 0.2 M NaCl, at 22°C); Homo sapiens [Qureshi 2009]
- 0.0059 mM for D-phenylalanyl-pipecolyl-L-arginine-4-nitroanilide (wild type enzyme, in Tris-HCl (pH 7.5) with 0.2 M NaCl, at 22°C); Homo sapiens [Qureshi 2009]
- 0.0063 mM for tosyl-Arg methyl ester (0.15 M NaCl); Homo sapiens [Landis 1981]
- 0.0064 mM for D-Phe-Pro-Lys-4-nitroanilide (mutant enzyme N143P, in 5 mM Tris, 0.1% (w/v) PEG 8000, pH 8.0, 25°C, 200 mM NaCl); Homo sapiens [Niu 2009]
- 0.0064 mM for D-phenylalanyl-pipecolyl-L-arginine-4-nitroanilide (wild type enzyme, in Tris-HCl (pH 7.5) with 0.2 M NaCl and dithiothreitol, at 22°C); Homo sapiens [Qureshi 2009]
- 0.007 mM for benzoyl-Arg ethyl ester (0.15 M NaNO3); Homo sapiens [Landis 1981]
- 0.0072 mM for tosyl-Arg methyl ester (0.15 M NaNO3); Homo sapiens [Landis 1981]
- 0.0075 mM for benzoyl-Arg methyl ester (0.15 M KCl); Homo sapiens [Landis 1981]
- 0.0079 mM for benzoyl-Arg ethyl ester (0.15 M CsNO3); Homo sapiens [Landis 1981]
- 0.0084 mM for PAR1 peptide (pH 8.0, 25°C, wild-type enzyme); Homo sapiens [De Cristofaro 2004]
- 0.0085 mM for tosyl-Gly-Pro-Arg-4-nitroanilide (in the presence of 0.01 mM HD22); Homo sapiens [Petrera 2009]
- 0.0088 mM for benzoyl-Arg methyl ester (0.15 M NaCl); Homo sapiens [Landis 1981]
- 0.0088 mM for D-phenylalanyl-pipecolyl-L-arginine-4-nitroanilide (wild type enzyme, in Tris-HCl (pH 7.5) with 0.2 M choline chloride, at 22°C); Homo sapiens [Qureshi 2009]
- 0.0106 mM for D-phenylalanyl-pipecolyl-L-arginine-4-nitroanilide (mutant enzyme R67C/I82C, in Tris-HCl (pH 7.5) with 0.2 M choline chloride, at 22°C); Homo sapiens [Qureshi 2009]
- 0.011 mM for Ac-Nle-Thr-Pro-Arg-7-amido-4-methylcoumarin (pH 8.0, 25°C); Homo sapiens [Backes 2000]
- 0.0113 mM for fibrinogen Aalpha chain (mutant enzyme E229A); Homo sapiens [Gibbs 1995]
- 0.0117 mM for tosyl-Gly-Pro-Arg-4-nitroanilide (in the presence of 0.01 mM hirudin-(54-65)); Homo sapiens [Petrera 2009]
- 0.0121 mM for D-phenylalanyl-pipecolyl-L-arginine-4-nitroanilide (in the presence of 0.01 mM HD22); Homo sapiens [Petrera 2009]
- 0.0122 mM for tosyl-Arg methyl ester (0.15 M KCl); Homo sapiens [Landis 1981]
- 0.013 mM for D-Phe-Pro-Arg-4-nitroanilide (mutant enzyme N143P, in 5 mM Tris, 0.1% (w/v) PEG 8000, pH 8.0, 25°C, 200 mM choline chloride); Homo sapiens [Niu 2009]
- 0.013 mM for Fibrinopeptide A (pH 8.0, 25°C, mutant DELTAK9); Homo sapiens [De Cristofaro 2004]
- 0.0133 mM for tosyl-Arg methyl ester (0.15 M CsNO3); Homo sapiens [Landis 1981]
- 0.0137 mM for tosyl-Arg methyl ester (0.15 M RbCl); Homo sapiens [Landis 1981]
- 0.0142 mM for tosyl-Gly-Pro-Arg-4-nitroanilide (in the presence of 0.01 mM HD1); Homo sapiens [Petrera 2009]
- 0.0143 mM for D-phenylalanyl-pipecolyl-L-arginine-4-nitroanilide (in the presence of 0.01 mM HD1); Homo sapiens [Petrera 2009]
- 0.0152 mM for tosyl-Arg methyl ester (0.15 M CsCl); Homo sapiens [Landis 1981]
- 0.0164 mM for tosyl-Gly-Pro-Arg-4-nitroanilide (no additive); Homo sapiens [Petrera 2009]
- 0.017 mM for D-Phe-Pro-Phe-4-nitroanilide (wild type enzyme, in 5 mM Tris, 0.1% (w/v) PEG 8000, pH 8.0, 25°C, 200 mN NaCl); Homo sapiens [Niu 2009]
- 0.0236 mM for fibrinogen (mutant enzyme E229A); Homo sapiens [Tsiang 1996]
- 0.028 mM for PAR1 peptide (pH 8.0, 25°C, mutant DELTAK9); Homo sapiens [De Cristofaro 2004]
- 0.0287 mM for D-phenylalanyl-pipecolyl-L-arginine-4-nitroanilide (mutant enzyme E217C/K224C, in Tris-HCl (pH 7.5) with 1.0 M NaCl and dithiothreitol, at 22°C); Homo sapiens [Qureshi 2009]
- 0.03 mM for Ac-Val-Thr-Pro-Arg-7-amido-4-methylcoumarin (pH 8.0, 25°C); Homo sapiens [Backes 2000]
- 0.033 mM for D-Phe-Pro-Phe-4-nitroanilide (mutant enzyme N143P, in 5 mM Tris, 0.1% (w/v) PEG 8000, pH 8.0, 25°C, 200 mN NaCl); Homo sapiens [Niu 2009]
- 0.0355 mM for platelet thrombin receptor peptide (wild-type enzyme); Homo sapiens [Gibbs 1995]
- 0.038 mM for fibrinogen (mutant enzyme E229K); Homo sapiens [Tsiang 1996]
- 0.04 mM for D-Phe-Pro-Lys-4-nitroanilide (wild type enzyme, in 5 mM Tris, 0.1% (w/v) PEG 8000, pH 8.0, 25°C, 200 mM choline chloride); Homo sapiens [Niu 2009]
- 0.04 mM for D-Phe-Pro-Phe-4-nitroanilide (mutant enzyme N143P, in 5 mM Tris, 0.1% (w/v) PEG 8000, pH 8.0, 25°C, 200 mM choline chloride); Homo sapiens [Niu 2009]
- 0.0502 mM for D-Phe-L-pipecolyl-L-Arg-4-nitroanilide (mutant enzyme E229A); Homo sapiens [Gibbs 1995, Tsiang 1996]
- 0.0528 mM for fibrinogen (mutant enzyme E229W); Homo sapiens [Tsiang 1996]
- 0.062 mM for D-phenylalanyl-pipecolyl-L-arginine-4-nitroanilide (mutant enzyme E217C/K224C, in Tris-HCl (pH 7.5) with 0.2 M NaCl, at 22°C); Homo sapiens [Qureshi 2009]
- 0.0632 mM for D-Phe-L-pipecolyl-L-Arg-4-nitroanilide (mutant enzyme E229K); Homo sapiens [Tsiang 1996]
- 0.067 mM for Ac-Nle-Thr-Leu-Arg-7-amido-4-methylcoumarin (pH 8.0, 25°C); Homo sapiens [Backes 2000]
- 0.072 mM for D-Phe-Pro-Lys-4-nitroanilide (mutant enzyme N143P, in 5 mM Tris, 0.1% (w/v) PEG 8000, pH 8.0, 25°C, 200 mM choline chloride); Homo sapiens [Niu 2009]
- 0.0956 mM for D-phenylalanyl-pipecolyl-L-arginine-4-nitroanilide (mutant enzyme E217C/K224C, in Tris-HCl (pH 7.5) with 0.2 M NaCl and dithiothreitol, at 22°C); Homo sapiens [Qureshi 2009]
- 0.102 mM for Ac-Leu-Gly-Val-Arg-7-amido-4-methylcoumarin (pH 8.0, 25°C); Homo sapiens [Backes 2000]
- 0.11 mM for D-Phe-Pro-Phe-4-nitroanilide (wild type enzyme, in 5 mM Tris, 0.1% (w/v) PEG 8000, pH 8.0, 25°C, 200 mM choline chloride); Homo sapiens [Niu 2009]
- 0.112 mM for factor VIII(341-376) peptide (pH 7.5, 25°C); Homo sapiens [De Cristofaro 2003a]
- 0.143 mM for benzoyl-L-Arg-p-nitroanilide (alpha-thrombin); Bos taurus [Lundblad 1975]
- 0.1471 mM for di-L-Glu-L-Pro-L-Arg-4-nitroanilide (in the presence of 0.01 mM hirudin-(54-65)); Homo sapiens [Petrera 2009]
- 0.1554 mM for di-L-Glu-L-Pro-L-Arg-4-nitroanilide (in the presence of 0.01 mM HD22); Homo sapiens [Petrera 2009]
- 0.17 mM for tosyl-Arg methyl ester (alpha-thrombin); Bos taurus [Lundblad 1975]
- 0.181 mM for Ac-Gly-Gly-Val-Arg-7-amido-4-methylcoumarin (pH 8.0, 25°C); Homo sapiens [Backes 2000]
- 0.181 mM for platelet thrombin receptor peptide (mutant enzyme E229A); Homo sapiens [Gibbs 1995]
- 0.195 mM for di-L-Glu-L-Pro-L-Arg-4-nitroanilide (in the presence of 0.01 mM HD1); Homo sapiens [Petrera 2009]
- 0.2829 mM for di-L-Glu-L-Pro-L-Arg-4-nitroanilide (no additive); Homo sapiens [Petrera 2009]
- 0.298 mM for D-phenylalanyl-pipecolyl-L-arginine-4-nitroanilide (mutant enzyme E217C/K224C, in Tris-HCl (pH 7.5) with 0.2 M choline chloride, at 22°C); Homo sapiens [Qureshi 2009]
- 0.298 mM for factor XIII (pH 7.4, 25°C, wild-type enzyme); Homo sapiens [Isetti 2007]
- 0.3 mM for tosyl-Arg methyl ester (beta-thrombin); Bos taurus [Lundblad 1975]
- 0.315 mM for factor XIII V34L mutant (pH 7.4, 25°C, wild-type enzyme); Homo sapiens [Isetti 2007]
- 0.32 mM for succinyl-AAPR-4-nitroanilide; Homo sapiens [Lu 2010]
- 0.327 mM for GLVPRGVNL (pH 7.4, 25°C); Bos taurus [Isetti 2004]
- 0.375 mM for TVELQGLVPRGVNL (pH 7.4, 25°C); Bos taurus [Isetti 2004]
- 0.386 mM for GVVPRGVNL (pH 7.4, 25°C); Bos taurus [Isetti 2004]
- 0.644 mM for TVELQGVVPRGVNL (pH 7.4, 25°C); Bos taurus [Isetti 2004]
- 0.84 mM for benzoyl-L-Arg-p-nitroanilide (beta-thrombin); Bos taurus [Lundblad 1975]

References:
[Landis 1981] Landis, B.H.; Koehler, K.A.; Fenton II, J.W. Human thrombins. Group IA and IIA salt-dependent properties of alpha-thrombin (1981), J. Biol. Chem., 256, 4604-4610.
[Lundblad 1975] Lundblad, R.L.; Uhteg, L.C.; Vogel, C.N.; Kingdon, H.S.; Mann, K.G. Preparation and partial characterization of two forms of bovine thrombin (1975), Biochem. Biophys. Res. Commun., 66, 482-489.
[Bezaud 1988] Bezaud, A.; Guillin, M.C. Enzymic and nonenzymic properties of human beta-thrombin (1988), J. Biol. Chem., 263, 3576-3581.
[Gibbs 1995] Gibbs, C.S.; Coutre, S.E.; Tsiang, M.; Li, W.X.; Jain, A.K.; Dunn, K.E.; Law, V.S.; Mao, C.T.; Matsumura, S.Y.; Mejza, S.J.; Paborsky, L.R.; Leung, L.L.K. Conversion of thrombin into an anticoagulant by protein engineering (1995), Nature, 378, 413-416.
[Tsiang 1996] Tsiang, M.; Paborsky, L.R.; Li, W.X.; Jain, A.K.; Mao, C.T.; Dunn, K.E.; Lee, D.W.; Matsumura, S.Y.; Matteucci, M.D.; Coutre, S.E.; Leung, L.L.K.; Gibbs, C.S. Protein engineering thrombin for optimal specificity and potency of anticoagulant activity in vivo (1996), Biochemistry, 35, 16449-16457.
[Russo 1997] Russo, G.; Gast, A.; Schlaeger, E.J.; Angiolillo, A.; Pietropaolo, C. Stable expression and purification of a secreted human recombinant prethrombin-2 and its activation to thrombin (1997), Protein Expr. Purif., 10, 214-225.
[Deinum 2002] Deinum, J.; Gustavsson, L.; Gyzander, E.; Kullman-Magnusson, M.; Edstroem, A.; Karlsson, R. A thermodynamic characterization of the binding of thrombin inhibitors to human thrombin, combining biosensor technology, stopped-Flow spectrophotometry, and microcalorimetry (2002), Anal. Biochem., 300, 152-162.
[De Cristofaro 2003a] De Cristofaro, R.; De Filippis, V. Interaction of the 268-282 region of glycoprotein Ibalpha with the heparin-binding site of thrombin inhibits the enzyme activation of factor VIII (2003), Biochem. J., 373, 593-601.
[Prasad 2004] Prasad, S.; Cantwell, A.M.; Bush, L.A.; Shih, P.; Xu, H.; Di Cera, E. Residue Asp-189 controls both substrate binding and the monovalent cation specificity of thrombin (2004), J. Biol. Chem., 279, 10103-10108.
[De Cristofaro 2004] De Cristofaro, R.; Akhavan, S.; Altomare, C.; Carotti, A.; Peyvandi, F.; Mannucci, P.M. A natural prothrombin mutant reveals an unexpected influence of A-chain structure on the activity of human alpha-thrombin (2004), J. Biol. Chem., 279, 13035-13043.
[Dullweber 2001] Dullweber, F.; Stubbs, M.T.; Musil, D.; Sturzebecher, J.; Klebe, G. Factorising ligand affinity: a combined thermodynamic and crystallographic study of trypsin and thrombin inhibition (2001), J. Mol. Biol., 313, 593-614.
[Backes 2000] Backes, B.J.; Harris, J.L.; Leonetti, F.; Craik, C.S.; Ellman, J.A. Synthesis of positional-scanning libraries of fluorogenic peptide substrates to define the extended substrate specificity of plasmin and thrombin (2000), Nat. Biotechnol., 18, 187-193.
[Isetti 2004] Isetti, G.; Maurer, M.C. Thrombin activity is unaltered by N-terminal truncation of factor XIII activation peptides (2004), Biochemistry, 43, 4150-4159.
[Scheffler 2004] Scheffler, J.E.; Berliner, L.J. Aspartame and aspartame derivatives effect human thrombin catalytic activity (2004), Biophys. Chem., 112, 285-291.
[Bush 2006] Bush, L.A.; Nelson, R.W.; Di Cera, E. Murine thrombin lacks Na+ activation but retains high catalytic activity (2006), J. Biol. Chem., 281, 7183-7188.
[Isetti 2007] Isetti, G.; Maurer, M.C. Employing mutants to study thrombin residues responsible for factor XIII activation peptide recognition: a kinetic study (2007), Biochemistry, 46, 2444-2452.
[Carrell 2006] Carrell, C.J.; Bush, L.A.; Mathews, F.S.; Di Cera, E. High resolution crystal structures of free thrombin in the presence of K(+) reveal the molecular basis of monovalent cation selectivity and an inactive slow form (2006), Biophys. Chem., 121, 177-184.
[Gianni 2007] Gianni, S.; Ivarsson, Y.; Bah, A.; Bush-Pelc, L.A.; Di Cera, E. Mechanism of Na+ binding to thrombin resolved by ultra-rapid kinetics (2007), Biophys. Chem., 131, 111-114.
[Bah 2006] Bah, A.; Garvey, L.C.; Ge, J.; Di Cera, E. Rapid kinetics of Na+ binding to thrombin (2006), J. Biol. Chem., 281, 40049-40056.
[Hanessian 2008] Hanessian, S.; Simard, D.; Bayrakdarian, M.; Therrien, E.; Nilsson, I.; Fjellstroem, O. Design, synthesis, and thrombin-inhibitory activity of pyridin-2-ones as P2/P3 core motifs (2008), Bioorg. Med. Chem. Lett., 18, 1972-1976.
[Miah 2009] Miah, M.F.; Boffa, M.B. Functional analysis of mutant variants of thrombin-activatable fibrinolysis inhibitor resistant to activation by thrombin or plasmin (2009), J. Thromb. Haemost., 7, 665-672.
[Kovach 2009] Kovach, I.M.; Kelley, P.; Eddy, C.; Jordan, F.; Baykal, A. Proton bridging in the interactions of thrombin with small inhibitors (2009), Biochemistry, 48, 7296-7304.
[Qureshi 2009] Qureshi, S.H.; Yang, L.; Manithody, C.; Iakhiaev, A.V.; Rezaie, A.R. Mutagenesis studies toward understanding allostery in thrombin (2009), Biochemistry, 48, 8261-8270.
[Numakura 2010] Numakura, M.; Kusakabe, N.; Ishige, K.; Ohtake-Niimi, S.; Habuchi, H.; Habuchi, O. Preparation of chondroitin sulfate libraries containing disulfated disaccharide units and inhibition of thrombin by these chondroitin sulfates (2010), Glycoconj. J., 27, 479-489.
[Petrera 2009] Petrera, N.S.; Stafford, A.R.; Leslie, B.A.; Kretz, C.A.; Fredenburgh, J.C.; Weitz, J.I. Long range communication between exosites 1 and 2 modulates thrombin function (2009), J. Biol. Chem., 284, 25620-25629.
[Niu 2009] Niu, W.; Chen, Z.; Bush-Pelc, L.A.; Bah, A.; Gandhi, P.S.; Di Cera, E. Mutant N143P reveals how Na+ activates thrombin (2009), J. Biol. Chem., 284, 36175-36185.
[Nilsson 2009] Nilsson, M.; Haemaelaeinen, M.; Ivarsson, M.; Gottfries, J.; Xue, Y.; Hansson, S.; Isaksson, R.; Fex, T. Compounds binding to the S2-S3 pockets of thrombin (2009), J. Med. Chem., 52, 2708-2715.
[Lu 2010] Lu, T.; Markotan, T.; Ballentine, S.K.; Giardino, E.C.; Spurlino, J.; Crysler, C.S.; Brown, K.; Maryanoff, B.E.; Tomczuk, B.E.; Damiano, B.P.; Shukla, U.; End, D.; Andrade-Gordon, P.; Bone, R.F.; Player, M.R. Discovery and clinical evaluation of 1-{N-[2-(amidinoaminooxy)ethyl]amino}carbonylmethyl-6-methyl-3-[2,2-difluoro-2-phenylethylamino]pyrazinone (RWJ-671818), a thrombin inhibitor with an oxyguanidine P1 motif (2010), J. Med. Chem., 53, 1843-1856.
[Muley 2010] Muley, L.; Baum, B.; Smolinski, M.; Freindorf, M.; Heine, A.; Klebe, G.; Hangauer, D.G. Enhancement of hydrophobic interactions and hydrogen bond strength by cooperativity: synthesis, modeling, and molecular dynamics simulations of a congeneric series of thrombin inhibitors (2010), J. Med. Chem., 53, 2126-2135.
[Adjemian 2010] Adjemian, J.; Anne, A.; Cauet, G.; Demaille, C. Cleavage-sensing redox peptide monolayers for the rapid measurement of the proteolytic activity of trypsin and alpha-thrombin enzymes (2010), Langmuir, 26, 10347-10356.
[Osipov 2010] Osipov, A.V.; Filkin, S.Y.; Makarova, Y.V.; Tsetlin, V.I.; Utkin, Y.N. A new type of thrombin inhibitor, noncytotoxic phospholipase A2, from the Naja haje cobra venom (2010), Toxicon, 55, 186-194.
[Zavyalova 2012] Zavyalova, E.G.; Protopopova, A.D.; Yaminsky, I.V.; Kopylov, A.M. Kinetic characterization of inhibition of human thrombin with DNA aptamers by turbidimetric assay (2012), Anal. Biochem., 421, 234-239.
[Siles 2011] Siles, R.; Kawasaki, Y.; Ross, P.; Freire, E. Synthesis and biochemical evaluation of triazole/tetrazole-containing sulfonamides against thrombin and related serine proteases (2011), Bioorg. Med. Chem. Lett., 21, 5305-5309.
[Koh 2011] Koh, C.Y.; Kumar, S.; Kazimirova, M.; Nuttall, P.A.; Radhakrishnan, U.P.; Kim, S.; Jagadeeswaran, P.; Imamura, T.; Mizuguchi, J.; Iwanaga, S.; Swaminathan, K.; Kini, R.M. Crystal structure of thrombin in complex with s-variegin: insights of a novel mechanism of inhibition and design of tunable thrombin inhibitors (2011), PLoS ONE, 6, e26367.
[Liu 2010] Liu, L.; Ma, H.; Yang, N.; Tang, Y.; Guo, J.; Tao, W.; Duan, J. A series of natural flavonoids as thrombin inhibitors: structure-activity relationships (2010), Thromb. Res., 126, e365-e378.
[Zavyalova 2015] Zavyalova, E.; Kopylov, A. Multiple inhibitory kinetics reveal an allosteric interplay among thrombin functional sites (2015), Thromb. Res., 135, 212-216.